Proteasome degradation
Caenorhabditis elegans pathway, WikiPathways WP470
Classified as: ubiquitin/proteasome degradation pathway

Degradation by proteasomes is part of the mechanism by which cells regulate the concentration of proteins and degrade misfolded proteins. Proteasomes are protein complexes which degrade unneeded or damaged proteins by proteolysis, a chemical reaction that breaks peptide bonds. Proteins are tagged for degradation by proteasomes by the addition of ubiquitin, by ubiquitin ligases.
Description adapted from Wikipedia.

Interactions (the order is not curated; it follows the arrows of the diagram):
1. ubq-1 leads to (R08C7.3 (htz-1), HIST1H2AB, his-35)
2. ubq-1 leads to AMP Ubiquitin/E1 Complex (with (uba-1, UBE1L))
3. AMP Ubiquitin/E1 Complex leads to Ubiquitin/E2 Complex (with (UBE2D1, UBE2B, let-70, UBE2D2))
4. Ubiquitin/E2 Complex leads to Ubiquitin/Protein (with E3/Protein)
5. Ubiquitin/Protein leads to Proteasome 26 S; (PA700) (ATP dependent) (rpt-3, rpn-7, ATPase (rpt-5), rpn-3, F40G9.1 (sec-20), ATPase (rpt-2), rpt-4, rpn-9, rpt-1, rpn-10, rpn-1, rpn-8, rpt-6, rpn-5, C44B7.1, PSMD1, rpn-12, PSMD5, rpn-6 (rpn-6.1))
6. Cytosolic Proteins leads to Beta subunits; Catalytic Core (p45); Proteasome 20S; Alpha subunits (pbs-1, endopeptidase (pas-3), pas-2, pbs-6, protease (pas-6), peptidase (pbs-4), PSMB7, pas-7, PSMB4, pbs-5, pas-1, pas-4, pas-5, Peptidase (pbs-3)) (dashed line)
7. Beta subunits; Catalytic Core (p45); Proteasome 20S; Alpha subunits (pbs-1, endopeptidase (pas-3), pas-2, pbs-6, protease (pas-6), peptidase (pbs-4), PSMB7, pas-7, PSMB4, pbs-5, pas-1, pas-4, pas-5, Peptidase (pbs-3)) leads to (PSMB9, PSMB8, PSMB10)
8. Beta subunits; Catalytic Core (p45); Proteasome 20S; Alpha subunits (pbs-1, endopeptidase (pas-3), pas-2, pbs-6, protease (pas-6), peptidase (pbs-4), PSMB7, pas-7, PSMB4, pbs-5, pas-1, pas-4, pas-5, Peptidase (pbs-3)) leads to Degrades only Peptides (dashed line)
9. Degrades only Peptides leads to Presentation by MHC class 1 (HLA-J, HLA-H, HLA-B, HLA-G, HLA-C, HLA-A, HLA-E, HLA-F) (dashed line)
10. NEDD4 leads to E3/Protein (with Proteins to be Degraded)
11. IFNG leads to (PSME1, Y66D12A.9 (psme-3), PSME2) (dashed line)
12. IFNG leads to (PSMB9, PSMB8, PSMB10) (dashed line)
13. (PSME1, Y66D12A.9 (psme-3), PSME2) leads to Beta subunits; Catalytic Core (p45); Proteasome 20S; Alpha subunits (pbs-1, endopeptidase (pas-3), pas-2, pbs-6, protease (pas-6), peptidase (pbs-4), PSMB7, pas-7, PSMB4, pbs-5, pas-1, pas-4, pas-5, Peptidase (pbs-3))
14. rpt-6 leads to Unfolds and Degrades (dashed line)
15. Intact Proteins leads to Presentation by MHC class 1 (HLA-J, HLA-H, HLA-B, HLA-G, HLA-C, HLA-A, HLA-E, HLA-F) (dashed line)

Also drawn, without a connecting line: (M01A10.3 (ostd-1), glycotransferase (ribo-1))

Genes and proteins (37): pbs-1, rpt-3, rpn-7, rpt-5, pas-3, uba-1, pas-2, pbs-6, pas-6, ostd-1, rpn-3, ribo-1, sec-20, let-70, ubq-1, rpt-2, rpt-4, rpt-6, pbs-4, rpn-9, rpt-1, pas-7, psme-3, rpn-10, rpn-1, rpn-8, htz-1, rpn-5, C44B7.1, rpn-12, pbs-5, pas-1, rpn-6.1, pas-4, his-35, pas-5, pbs-3

Diagram labels: ATP; Oxidatively Damaged; Activators of; 20S Complex; Lid subunits; p45 ATPase Subunit